MIBiG BGC0000826: staurosporine

Organism: Streptomyces clavuligerus ATCC 27064 (NCBI taxon 1901)
Biosynthetic class: other ('Alkaloid')
Locus: CM000914.1, positions 1200116-1226201
Annotation: completeness unknown, quality questionable.

Compounds
- staurosporine: C28H26N4O3, 466.2005 Da; SMILES C[C@@]12[C@@H]([C@@H](C[C@@H](O1)N3C4=CC=CC=C4C5=C6C(=C7C8=CC=CC=C8N2C7=C53)CNC6=O)NC)OC; bioactivity: antifungal, cytotoxic; database ids pubchem:44259

Genes, in cluster order
- SCLAV_p1107 (EFG04593.1; 390 aa, - strand): Transcriptional regulator
- staC (SCLAV_p1108, EFG04594.1; 549 aa, - strand): Staurosporine biosynthesis monooxygenase StaC. predicted role: biosynthetic, additional
- staMB (SCLAV_p1109, EFG04595.1; 291 aa, - strand): Staurosporine biosynthesis methyltransferase StaMB. predicted role: biosynthetic, additional; domain order oMT
- staE (SCLAV_p1110, EFG04596.1; 233 aa, - strand): Staurosporine biosynthesis 3,5-epimerase StaE. predicted role: biosynthetic, additional; domains dTDP_sugar_isom; EC 5.1.3.13
- staI (SCLAV_p1111, EFG04597.1; 369 aa, - strand): Staurosporine biosynthesis aminotransferase StaI. predicted role: biosynthetic, additional; domain order Aminotran_5
- staK (SCLAV_p1112, EFG04598.1; 335 aa, - strand): Staurosporine biosynthesis 4-ketoreductase StaK. predicted role: biosynthetic, additional
- staJ (SCLAV_p1113, EFG04599.1; 552 aa, - strand): Staurosporine biosynthesis 2,3-dehydratase StaJ
- staMA (SCLAV_p1114, EFG04600.1; 299 aa, - strand): Staurosporine biosynthesis methyltransferase StaMA. predicted role: biosynthetic, additional; domain order oMT
- staP (SCLAV_p1115, EFG04601.1; 481 aa, - strand): Staurosporine biosynthesis cytochrome P450 StaP. predicted role: biosynthetic, additional; domains p450
- staD (SCLAV_p1116, EFG04602.1; 1205 aa, - strand): Staurosporine biosynthesis chromopyrrolic acid synthase StaD. predicted role: biosynthetic; domains indsynth
- staO (SCLAV_p1117, EFG04603.1; 680 aa, - strand): Staurosporine biosynthesis L-amino acid oxidase StaO. predicted role: biosynthetic, additional; domains DAO; EC 1.4.3.4
- staG (SCLAV_p1118, EFG04604.1; 435 aa, + strand): Staurosporine biosynthesis N-glycosyltransferase StaG. predicted role: biosynthetic, additional; domains MGT
- staN (SCLAV_p1119, EFG04605.1; 467 aa, + strand): Staurosporine biosynthesis Cytochrome P450 StaN. predicted role: biosynthetic, additional; domains p450
- staA (SCLAV_p1120, EFG04606.1; 388 aa, + strand): Staurosporine biosynthesis glucose-1-phosphate thymidyltransferase StaA. predicted role: biosynthetic, additional; domains NTP_transf_3; EC 2.7.7.24
- staB (SCLAV_p1121, EFG04607.1; 324 aa, + strand): Staurosporine biosynthesis dTDP-glucose 4,6-dehydratase StaB. predicted role: biosynthetic, additional; domain order NAD_binding_4; EC 4.2.1.46
- staR (SCLAV_p1122, EFG04608.1; 1092 aa, - strand): Staurosporine biosynthesis transcriptional activator StaR. predicted role: regulatory
- SCLAV_p1123 (EFG04609.1; 295 aa, - strand): Putative methyltransferase

References: PMID 20624727